Published model iMA945: Ubiquinone and other terpenoid-quinone biosynthesis
Organism: an organism that the file does not name
1 reaction.
The model file names no subsystems; reactions are grouped by the subsystem or pathway that their identifiers have in BiGG, VMH, KEGG or MetaCyc, so a group may be only a fragment of its pathway.

reaction | equation | compartment | EC | gene rule | PMID
ICHORSi: Isochorismate Synthase | chor → ichor | cytoplasm | - | - | -